TBC1D2: pathway-derived functional interactions
Reactome functional interaction network. Organism: Homo sapiens.

- TBC1D2 acts on [activation] RAB7A.